MNXR160772: Phosphatidylinositol 3-phosphatase (20:5(5Z,8Z,11Z,14Z,17Z)/16:0)

Reaction: Phosphatidylinositol(20:5(5Z,8Z,11Z,14Z,17Z)/16:0) + phosphate = 1-Phosphatidyl-1D-myo-inositol 3-phosphate(20:5(5Z,8Z,11Z,14Z,17Z)/16:0) + H2O
Not balanced or not checked.
Compounds:
- Phosphatidylinositol(20:5(5Z,8Z,11Z,14Z,17Z)/16:0) (MNXM1093621; biggM:pail205n3160)
- phosphate (MNXM9; chebi:43474), HO4P, charge -2, SMILES [H]OP(=O)([O-])[O-]
- 1-Phosphatidyl-1D-myo-inositol 3-phosphate(20:5(5Z,8Z,11Z,14Z,17Z)/16:0) (MNXM1093641; biggM:pail3p205n3160)
- H2O (WATER; mnx:WATER), H2O, charge 0, SMILES [H]O[H]

The same reaction in each source database:
- BiGG PIP3P_EPA_PALM_c (Phosphatidylinositol 3-phosphatase (20:5(5Z,8Z,11Z,14Z,17Z)/16:0)): Phosphate + Phosphatidylinositol(20:5(5Z,8Z,11Z,14Z,17Z)/16:0) = H2O H2O + 1-Phosphatidyl-1D-myo-inositol 3-phosphate(20:5(5Z,8Z,11Z,14Z,17Z)/16:0)
